Biotin biosynthesis in Bordetella parapertussis (strain 12822 / ATCC BAA-587 / NCTC 13253)

Class: Cofactor biosynthesis

Member: Putative 8-amino-7-oxononanoate synthase, gene bioF (BPP1775), UniProt Q7W9I4, EC 2.3.1.47
  6-carboxyhexanoyl-[ACP] + L-alanine + H(+) = (8S)-8-amino-7-oxononanoate + holo-[ACP] + CO2 [RHEA:42288]
  Cofactors: pyridoxal 5'-phosphate
  Function: Catalyzes the decarboxylative condensation of pimeloyl-[acyl-carrier protein] and L-alanine to produce 8-amino-7-oxononanoate (AON), [acyl-carrier protein], and carbon dioxide.

Sub-pathway: biotin from 7,8-diaminononanoate
Step 2 of 2: Biotin synthase, gene bioB (BPP1121), UniProt Q7WB85, EC 2.8.1.6
  (4R,5S)-dethiobiotin + (sulfur carrier)-SH + 2 reduced [2Fe-2S]-[ferredoxin] + 2 S-adenosyl-L-methionine = (sulfur carrier)-H + biotin + 2 5'-deoxyadenosine + 2 L-methionine + 2 oxidized [2Fe-2S]-[ferredoxin] [RHEA:22060]
  Cofactors: [4Fe-4S] cluster, [2Fe-2S] cluster
  Evidence for the pathway: by sequence model
